HSPs regulatory function in the intrinsic (A), extrinsic and caspase independent pathways to death (B)
PMC4401125

Candidate Homo sapiens genes, from OCR of the figure and alias matching: BAX, BAD, CAD, GATA1
